Steroid biosynthesis in Variola virus (isolate Human/India/Ind3/1967) (VARV) (Smallpox virus)

Class: Lipid metabolism

Member: 3 beta-hydroxysteroid dehydrogenase/Delta 5-->4-isomerase, gene OPG174, UniProt Q89187, EC 1.1.1.145, 5.3.3.1
  a 3beta-hydroxy-Delta(5)-steroid + NAD(+) = a 3-oxo-Delta(5)-steroid + NADH + H(+) [RHEA:24076]
  a 3-oxo-Delta(5)-steroid = a 3-oxo-Delta(4)-steroid [RHEA:14709]
  Evidence for the pathway: by similarity
